A pathway in Homo sapiens.

Interactions (the order is not curated; it follows the arrows of the diagram):
1. glucose -> glucose (catalysed by SLC2A1; Rhea 60377)
2. glucose => alpha-D-Glucose 6-phosphate (catalysed by HK2, HK1; Rhea 17826)
3. alpha-D-Glucose 6-phosphate + NADP+ [extracellular region] => D-Ribulose 5-phosphate [extracellular region] + NADPH [extracellular region] (Rhea 13678)
4. alpha-D-Glucose 6-phosphate => D-Fructose 6-phosphate (catalysed by GPI; Rhea 11817)
5. D-Ribulose 5-phosphate [extracellular region] => D-Xylulose 5-phosphate [extracellular region] (catalysed by RPE [extracellular region]; Rhea 13678)
6. D-Ribulose 5-phosphate [extracellular region] => D-Ribose 5-phosphate [extracellular region] (catalysed by RPIA [extracellular region]; Rhea 14659)
7. D-Fructose 6-phosphate => D-glucosamine 6-phosphate [extracellular region] (catalysed by GFPT1 [extracellular region]; Rhea 13238)
8. D-Fructose 6-phosphate => D-Fructose 1,6-bisphosphate (catalysed by PFKL; Rhea 16110)
9. D-glucosamine 6-phosphate [extracellular region] => AcGlcN6P [extracellular region] (catalysed by GNPNAT1 [extracellular region]; Rhea 10293)
10. AcGlcN6P [extracellular region] => AcGlcN1P [extracellular region] (catalysed by PGM3 [extracellular region]; Rhea 23806)
11. AcGlcN1P [extracellular region] => UDP-GlcNAc [extracellular region] (catalysed by UAP1 [extracellular region]; Rhea 13510)
12. D-Fructose 1,6-bisphosphate => pyruvate (catalysed by PKM; dashed line)
13. pyruvate => lactate (catalysed by LDHA; Rhea 23446)
14. pyruvate => S-acetyl-CoA [mitochondria] (catalysed by PDHA1:DLD:DLAT:PDHB:PDHX complex; Rhea 28043)
15. lactate -> lactate (catalysed by SLC16A1, SLC16A4; Rhea 34988)
16. lactate => pyruvate (catalysed by LDHA; Rhea 23445)
17. lactate -> lactate (catalysed by SLC16A1, SLC16A4; Rhea 34989)
18. S-acetyl-CoA [mitochondria] => citrate [mitochondria] (catalysed by CS [mitochondria]; Rhea 16846)
19. citrate [mitochondria] -> citrate
20. citrate [mitochondria] => Oxoglutaric acid [mitochondria] (dashed line)
21. citrate => S-acetyl-CoA (catalysed by ACLY; Rhea 21162)
22. S-acetyl-CoA => HMG-CoA (catalysed by HMGCS2; Rhea 10189)
23. S-acetyl-CoA => fatty acids (catalysed by FASN; Rhea 14994)
24. HMG-CoA => cholesterol (catalysed by HMGCR)
25. cholesterol => cholesterol esters [mitochondria] (catalysed by SOAT1; Rhea 17730)
26. Oxoglutaric acid [mitochondria] => succinyl-CoA [mitochondria]
27. succinyl-CoA [mitochondria] => Oxaloacetic acid [mitochondria] (dashed line)
28. Oxaloacetic acid [mitochondria] => Aspartic acid [mitochondria] (catalysed by GOT2 [mitochondria]; Rhea 21826)
29. Oxaloacetic acid [mitochondria] => citrate [mitochondria]
30. Aspartic acid [mitochondria] -> Aspartic acid
31. Aspartic acid => Oxaloacetic acid (catalysed by GOT1; Rhea 21825)
32. Oxaloacetic acid => malates (catalysed by MDH1; Rhea 21434)
33. malates => pyruvate (catalysed by ME1; Rhea 18254)
34. KRAS stimulates SLC2A1 (PMID 34219130, 34766124, 32122374)
35. p53 (TP53) stimulates SLC2A1 (PMID 34219130)
36. KRAS stimulates HK1 (PMID 34219130, 34766124, 32122374)
37. KRAS stimulates HK2 (PMID 34219130, 34766124, 32122374)
38. KRAS [extracellular region] stimulates RPE [extracellular region] (PMID 32122374)
39. KRAS [extracellular region] stimulates RPIA [extracellular region] (PMID 32122374)
40. KRAS stimulates PFKL (PMID 34219130, 34766124, 32122374)
41. KRAS [extracellular region] stimulates GFPT1 [extracellular region] (PMID 34219130, 34766124, 32122374)
42. KRAS stimulates MDH1 (PMID 32122374, 33117704)
43. KRAS stimulates ME1 (PMID 32122374, 33117704)
44. KRAS -| CARM1 (PMID 32122374, 33117704)
45. CARM1 -| MDH1
46. KRAS stimulates GOT1 (PMID 32122374, 33117704)
47. KRAS -| PDHX (PMID 32122374)
48. KRAS stimulates LDHA (PMID 34766124, 32122374)
49. KRAS [mitochondria] -| GLUD1 [mitochondria] (PMID 32122374)
50. glutamate [mitochondria] => Oxoglutaric acid [mitochondria] (catalysed by GLUD1 [mitochondria]; Rhea 15134)
51. p53 (TP53) [mitochondria] stimulates GLS2 [mitochondria] (PMID 33117704)
52. p53 (TP53) stimulates SOAT1 (PMID 34766124)
53. KRAS stimulates SLC7A5 (PMID 33117704)
54. KRAS stimulates SLC1A5 (PMID 32122374, 33117704)
55. glutamine -> glutamine (catalysed by SLC1A5; Rhea 68237)
56. glutamine => glutamate [mitochondria] (catalysed by GLS2 [mitochondria]; Rhea 15890)
57. glutamate [mitochondria] => Oxoglutaric acid [mitochondria] + NEAA [mitochondria] (catalysed by GPT [mitochondria]; Rhea 19455)
58. BCAA -> BCAA (catalysed by SLC43A1, SLC7A5; Rhea 29704)
59. BCAA -> BCAA [mitochondria]
60. BCAA [mitochondria] + Oxoglutaric acid [mitochondria] => BCKA [mitochondria] + glutamate [mitochondria] (catalysed by BCAT2 [mitochondria]; Reactome R-HSA-70724)
61. BCKA [mitochondria] => succinyl-CoA [mitochondria] (catalysed by BCKDHA [mitochondria])
62. LDL -> fatty acids (catalysed by LDLR)
63. LDL -> cholesterol (catalysed by LDLR)

Genes and proteins (42): PFKL, MDH1, CARM1, HK2, SOAT1, GPT, SLC16A4, SLC43A1, PGM3, KRAS, HK1, HMGCS2, GFPT1, PKM, SLC2A1, LDHA, CS, ACLY, GLS2, GOT1, PDHA1, BCKDHA, GLUD1, DLD, ME1, RPIA, GNPNAT1, SLC16A1, GOT2, HMGCR, FASN, UAP1, DLAT, PDHB, SLC1A5, LDLR, RPE, GPI, BCAT2, TP53, SLC7A5, PDHX

Metabolites: D-Ribulose 5-phosphate, cholesterol esters, BCKA, D-Ribose 5-phosphate, NADPH, lactate, NEAA, D-Fructose 1,6-bisphosphate, UDP-GlcNAc, glucose, fatty acids, Aspartic acid, NADP+, D-Xylulose 5-phosphate, D-Fructose 6-phosphate, LDL, citrate, S-acetyl-CoA, Oxaloacetic acid, AcGlcN1P, BCAA, cholesterol, glutamine, glutamate, Oxoglutaric acid, D-glucosamine 6-phosphate, pyruvate, succinyl-CoA, malates, HMG-CoA, AcGlcN6P, alpha-D-Glucose 6-phosphate

This is the pathway: Metabolic reprogramming in pancreatic cancer
Homo sapiens pathway, WikiPathways WP5220
Classified as: hexosamine biosynthetic pathway; pancreatic cancer pathway; altered lipid metabolic pathway; citric acid cycle pathway; pentose phosphate pathway; pancreatic cancer; altered citric acid cycle pathway

This pathway model displays the interactions between KRAS and TP53 mutations and pancreatic cancer cells. As a consequence of these mutations, the cell undergoes reprogramming of glucose, lipid and amino acid metabolism, thereby affecting the pentose phosphate pathway (PPP), hexosamine biosynthetic pathway (HBP) and the tricarboxylic acid (TCA) cycle. The pathway curation is largely based on Figure 2 of the review article by Wang et al. in 2021 (https://doi.org/10.1038/s41392-021-00659-4).

Diagram labels: PANCREATIC CANCER CELL; Legend; Mutated KRAS / p53; Pentose phosphate pathway; Oxidative; Nonoxidative; Hexosamine biosynthetic pathway; MITOCHONDRIA; TCA cycle
Notes on components:
- BCKA: Branched-chain keto acid (BCKA)
- PFKL: ATP-dependent 6-phosphofructokinase, liver type
- MDH1: Malate dehydrogenase, cytoplasmic
- CARM1: Histone-arginine methyltransferase CARM1
- SOAT1: Sterol O-acyltransferase 1
- GPT: Alanine aminotransferase 1
- NEAA: Full name: Non-Essential Amino Acids
- UDP-GlcNAc: Full name: UDP-N-acetyl-D-glucosamine
- SLC16A4: Monocarboxylate transporter 5
- SLC43A1: Large neutral amino acids transporter small subunit 3
- PGM3: Phosphoacetylglucosamine mutase
- HMGCS2: Hydroxymethylglutaryl-CoA synthase, mitochondrial
- GFPT1: Glutamine-fructose-6-phosphate aminotransferase [isomerizing] 1
- PKM: Pyruvate kinase PKM
- SLC2A1: Solute carrier family 2, facilitated glucose transporter member 1
- LDHA: L-lactate dehydrogenase A chain
- CS: Citrate synthase, mitochondrial
- AcGlcN1P: Full name: N-Acetyl-D-glucosamine 1-phosphate
- BCAA: Branched chain amino acids (Leu, Ile, Val)
- ACLY: ATP-citrate synthase
- GLS2: Glutaminase liver isoform, mitochondrial
- GOT1: Aspartate aminotransferase, cytoplasmic
- PDHA1: Pyruvate dehydrogenase E1 component subunit alpha, somatic form, mitochondrial
- BCKDHA: 2-oxoisovalerate dehydrogenase subunit alpha, mitochondrial
- GLUD1: Glutamate dehydrogenase 1, mitochondrial
- DLD: Dihydrolipoyl dehydrogenase, mitochondrial
- ME1: NADP-dependent malic enzyme
- RPIA: Ribose-5-phosphate isomerase
- GNPNAT1: Glucosamine 6-phosphate N-acetyltransferase
- SLC16A1: Monocarboxylate transporter 1
- GOT2: Aspartate aminotransferase, mitochondrial
- HMGCR: 3-hydroxy-3-methylglutaryl-coenzyme A reductase
- FASN: Fatty acid synthase
- UAP1: UDP-N-acetylhexosamine pyrophosphorylase
- DLAT: Dihydrolipoyllysine-residue acetyltransferase component of pyruvate dehydrogenase complex, mitochondrial
- PDHB: Pyruvate dehydrogenase E1 component subunit beta, mitochondrial
- SLC1A5: Neutral amino acid transporter B(0)
- LDLR: Low-density lipoprotein receptor
- RPE: Ribulose-phosphate 3-epimerase
- GPI: Glucose-6-phosphate isomerase
- BCAT2: Branched-chain-amino-acid aminotransferase, mitochondrial
- AcGlcN6P: Full name: N-acetyl-D-glucosamine 6-phosphate
- SLC7A5: Large neutral amino acids transporter small subunit 1
- PDHX: Pyruvate dehydrogenase protein X component, mitochondrial
References:
- Xu R et al. (2020) Reprogramming of Amino Acid Metabolism in Pancreatic Cancer: Recent Advances and Therapeutic Strategies. Front Oncol. PMID 33117704
- Wang S et al. (2021) The molecular biology of pancreatic adenocarcinoma: translational challenges and clinical perspectives. Signal Transduct Target Ther. PMID 34219130
- Suzuki T et al. (2020) The biological role of metabolic reprogramming in pancreatic cancer. MedComm (2020). PMID 34766124
- Qin C et al. (2020) Metabolism of pancreatic cancer: paving the way to better anticancer strategies. Mol Cancer. PMID 32122374